Type: complex
Organism: Homo sapiens

Targets:
- [this complex] destabilizes CTNNB1 by polyubiquitination at Lys671, Lys666. PMID 20181957

Regulator: SCF(TBL1)
Identifier: SIGNOR-C533
Members: TBL1X, APC, SKP1, SIAH1, PUF60